MNXR180086: rxn521_p

Reaction: 8 hn + 3 ADP + 3 phosphate = 3 ATP + 3 H2O
Not balanced or not checked.
Compounds:
- hn (MNXM162292; keggC:C00205)
- ADP (MNXM40333; chebi:456216), C10H12N5O10P2, charge -3, SMILES NC1=NC=NC2=C1N=CN2[C@@H]1O[C@H](COP(=O)([O-])OP(=O)([O-])[O-])[C@@H](O)[C@H]1O
- phosphate (MNXM9; chebi:43474), HO4P, charge -2, SMILES [H]OP(=O)([O-])[O-]
- ATP (MNXM3; chebi:30616), C10H12N5O13P3, charge -4, SMILES NC1=NC=NC2=C1N=CN2[C@@H]1O[C@H](COP(=O)([O-])OP(=O)([O-])OP(=O)([O-])[O-])[C@@H](O)[C@H]1O
- H2O (WATER; mnx:WATER), H2O, charge 0, SMILES [H]O[H]

The same reaction in each source database:
- ModelSEED rxn32035 (rxn521_p): 3 ADP + 3 Phosphate + 3 H+ + 8 hn = 3 H2O + 3 ATP
